Caption: Some intracellular signaling pathways are potentially involved in MCP-1 transactivation in response to HOS in ARPE-19 cells. We suggest a possible pathway with p38 MAPK as its cornerstone, with p38 MAPK that can be either activated by MEK and then phosphorylate the transcription factor p53 (green arrows), or activated by PKC and then phosphorylate HIF1α via the PI3K-PDK1-AKT axis (orange arrows). p53 and HIF1α could therefore both induce MCP-1 transcription
Paper: Hyperosmolar stress induces monocyte chemoattractant protein 1 expression in retinal pigmented epithelial arising retinal pigmented epithelial 19 cells. Moncef Ould Hamou, et al. Mol Vis. 2025;31(NA). PMC13002342, F7
Pathway figure: Some intracellular signaling pathways are potentially involved in MCP-1 transactivation in response to HOS in ARPE-19 cells
